Target: TET1
Organism: Homo sapiens
Identifier: Q8NFU7
Protein name: Methylcytosine dioxygenase TET1

Regulation collected from pathway and interaction resources:
1. MECP2 (Methyl-CpG-binding protein 2) activates TET1 [SIGNOR; PMID 28594324]
2. OGT (UDP-N-acetylglucosamine--peptide N-acetylglucosaminyltransferase 110 kDa subunit) activates TET1 [SIGNOR; PMID 23729667]
3. AR (Androgen receptor) regulates transcription of TET1 [HTRIdb; PMID 20610535]
4. FOXP3 (Forkhead box protein P3) regulates transcription of TET1 [HTRIdb; PMID 20554955]
5. POU5F1 (POU domain, class 5, transcription factor 1) induces transcription of TET1 [Pavlidis2021; PMID 23254757]
6. hsa-miR-29a-3p targets the mRNA of TET1 [miRTarBase, miRecords; PMID 23820384, 23857059, 27555295, 19850741]
7. hsa-miR-29b targets the mRNA of TET1 [miRTarBase, miRecords; PMID 19850741, 23857059, 26776158]
8. hsa-miR-191 targets the mRNA of TET1 [miRTarBase; PMID 32003827]
9. hsa-miR-27a targets the mRNA of TET1 [miRTarBase; PMID 35978806]
10. hsa-miR-767-5p targets the mRNA of TET1 [miRTarBase; PMID 31844675]

Intercellular roles and location: intracellular